MNXR195814: 4-Hydroxymuconic-semialdehyde:NAD+ oxidoreductase

Reaction: NADH (MNXM10) + Maleylacetate (MNXM1363850) + 2 H(+) (MNXM1) = 4-Hydroxymuconic semialdehyde (MNXM1368988) + NAD(+) (MNXM8) + H2O (WATER)
Mass and charge balanced.
EC numbers: 1.2.1.61 (4-hydroxymuconic-semialdehyde dehydrogenase)

The same reaction in each source database:
- ModelSEED rxn03551 (4-Hydroxymuconic-semialdehyde:NAD+ oxidoreductase; 4-hydroxymuconic-semialdehyde dehydrogenase; 4-hydroxymuconic-semialdehyde:NAD+ oxidoreductase; R05236): H2O + NAD + 4-Hydroxymuconic semialdehyde = NADH + 2 H+ + Maleylacetate
